Possible Homo sapiens genes, matched automatically to the figure's text: ABI3, SNRK, ICE1

Caption: Simplified schematic of crosstalk between JA and ABA signaling pathways. The interaction between JAZ and ABI3 and ABI5 plays an important part in JA and ABA synergy. JA-mediated JAZ degradation releases ABI3 and ABI5, the positive TFs of ABA signaling. ABA also induces JA biosynthesis, which is thought to be mediated by the ABA-activated AREB/ABF TF members based on a recent study in rice. Antagonistically, the ABA receptor PYL6 interacts with MYC2 and negatively regulates its activity in an ABA-dependent manner. KEG acts as a negative regulator of both JA and ABA signaling by stabilizing JAZ12 and triggering ABI5 degradation. The transcriptional activity of ABI5 is also repressed through physical interaction with ICE1. ICE1, as a negative regulator of ABA signaling, is repressed by DELLA proteins of the GA signaling pathway. ABI5, ICE1, and DELLA proteins are also targets of JAZ proteins. PYL/RCAR, PYRABACTIN RESISTANCE/REGULATORY COMPONENT OF ABSCISIC ACID RECEPTOR; PP2C, type 2C protein phosphatase; SnRK2, SNF1-related kinases2; ABI5, ABSCISIC ACID-INSENSITIVE5; AREB/ABF, ABA-RESPONSIVE ELEMENT BINDING PROTEIN/ABRE-BINDING FACTOR; KEG, KEEP ON GOING.
Paper: Jasmonic Acid Signaling and Molecular Crosstalk with Other Phytohormones. Hai Liu, et al. Int J Mol Sci. 2021 Mar;22(6):2914. PMC8000993, F7
Pathway figure: Simplified schematic of crosstalk between JA and ABA signaling pathways
